Organism: Mus musculus
Source: miRTarBase
Content: experimentally tested microRNA to target interactions; genes are those of the organism named

Weak evidence from HITS-CLIP聽, PMID 24038734 (1):
Unc5b

microRNA: hsa-miR-4666a-5p
